# dTDP-4-oxo-2,6-dideoxy-D-glucose <=> dTDP-D-olivose
KEGG reaction R06446

## Equation
dTDP-4-oxo-2,6-dideoxy-D-glucose <=> dTDP-D-olivose

## Compounds
  dTDP-4-oxo-2,6-dideoxy-D-glucose (C11922, C16H24N2O14P2)
  dTDP-D-olivose (C11923, C16H26N2O14P2)

## Substrate-product pairs
  dTDP-4-oxo-2,6-dideoxy-D-glucose / dTDP-D-olivose (RC00182)

## Comment
  4-oxoreductase
